Arih1: innate immunity interactions
Curated in InnateDB. Organism: Mus musculus.

Stat4 interacts with Arih1 (transcriptional regulation; Arih1 dna). chromatin immunoprecipitation array, CD4-positive helper T cell, PMID 19710469